FGF signaling pathway (D. melanogaster tracheal cells) ( FGF signaling pathway )

Organism: Drosophila melanogaster
Source: INOH (Pathway Commons 12) MI0035541; GO: fibroblast growth factor receptor signaling pathway (GO:0008543)

PMID: 15863031, 15082772, 16326394

Sub-pathways:
- Gene expression of Btl by PntP2 ( FGF signaling pathway ) (followed by: )
- Gene expression of DSRF by PntP2 ( FGF signaling pathway )
- ERK cascade ( FGF signaling pathway )

Steps in order:

(1) Translocation
Inputs: Btl [cytosol]
Outputs: Btl [integral component of plasma membrane]
PMID: 12175485
Next: step 2

(2) Binding
Inputs: Dof (stumps) [cytosol] + Btl [integral component of plasma membrane]
Outputs: Btl:Dof [plasma membrane]
Where:
  Btl:Dof = complex of Dof (stumps), Btl
PMID: 15082772, 15863031
Next: step 3

(3) Binding
Inputs: Bnl [extracellular region] + Btl [integral component of plasma membrane]
Outputs: Bnl:Btl [plasma membrane]
Where:
  Bnl:Btl = complex of Btl:Dof, Bnl
PMID: 11714681, 15863031, 19158183, 9809073, 15082772
Next: step 4

(4) Binding
Inputs: Bnl:Btl + Bnl:Btl
Outputs: Bnl:Btl dimer
Takes place in: plasma membrane
Where:
  Bnl:Btl dimer = complex of Btl dimer:Dof, Bnl dimer
  Btl dimer:Dof = complex of Dof (stumps), Btl dimer {form 2}, Dof (stumps)
  Btl dimer {form 2} = complex of Btl, Btl
  Bnl dimer = complex of 2 Bnl
PMID: 15082772, 9809073, 15863031
Next: step 5

(5) Autophosphorylation
Inputs: Btl + Btl
Outputs: Btl_p {phosphorylated} + Btl_p {phosphorylated}
Takes place in: integral component of plasma membrane
PMID: 15082772, 15863031
Next: step 6

(6) Phosphorylation reaction
Inputs: Dof (stumps)
Outputs: Dof_p (stumps) {phosphorylated at 844, phosphorylated at 486, phosphorylated at 515, phosphorylated at 930, phosphorylated at 914, phosphorylated at 97}
Takes place in: plasma membrane (extrinsic to internal side of plasma membrane)
Catalyst: Btl_p {phosphorylated} [integral component of plasma membrane]
PMID: 15082772, 14993266, 16326394
Next: step 7

(7) Binding
Inputs: Csw [cytosol] + Btl dimer:Dof_p {form 1} [plasma membrane]
Outputs: Btl dimer:Dof_p:Csw [plasma membrane]
Where:
  Btl dimer:Dof_p {form 1} = complex of Dof_p (stumps) {phosphorylated at 914, phosphorylated at 97, phosphorylated at 844, phosphorylated at 486, phosphorylated at 515, phosphorylated at 930}, Btl dimer {form 1}, Dof (stumps)
  Btl dimer {form 1} = complex of Btl_p {phosphorylated}, Btl_p {phosphorylated}
  Btl dimer:Dof_p:Csw = complex of Btl dimer {form 1}, Dof (stumps), Csw, Dof_p (stumps) {phosphorylated at 930, phosphorylated at 914, phosphorylated at 97, phosphorylated at 844, phosphorylated at 486, phosphorylated at 515}
PMID: 15863031, 15082772, 14993266, 16326394

(8) Gdp-gtp exchange
Inputs: Ras:GDP {form 2}
Outputs: Ras:GTP {form 2}
Takes place in: cytoplasmic side of plasma membrane
Regulated by: Sos [plasma membrane (extrinsic to internal side of plasma membrane)]
Where:
  Ras:GDP {form 2} = complex of Ras (Ras85D), GDP
  Ras:GTP {form 2} = complex of GTP, Ras (Ras85D)
PMID: 16326394, 17092823
Next: step 9

(9) Binding
Inputs: Raf_p {phosphorylated at 701} [cytosol] + Ras (Ras85D) [plasma membrane (intrinsic to internal side of plasmamembrane)]
Outputs: Ras:GTP:Raf [cytoplasmic side of plasma membrane]
Where:
  Ras:GTP:Raf = complex of Raf_p:14-3-3 {form 2}, Ras:GTP {form 2}
  Raf_p:14-3-3 {form 2} = complex of Raf_p {phosphorylated at 701}, 14-3-3
  14-3-3: any of YWHAZ, YWHAE, YWHAH, YWHAQ, SFN, YWHAB, YWHAG
PMID: 16326394, 17092823
Next: step 10

(10) Activation
Inputs: Raf_p {phosphorylated at 701}
Outputs: Raf_p_act {phosphorylated at 701}
Takes place in: plasma membrane (extrinsic to internal side of plasma membrane)
Regulated by: Ras:GTP {form 2} [cytoplasmic side of plasma membrane]
PMID: 16326394, 17092823

Participating genes (sub-pathways included) (11): Dsor1, Raf, Ras85D, Sos, bnl, bs, btl, csw, pnt, rl, stumps
Homo sapiens genes: IGS_0000028, IGS_0000040, IMR_0003029, SFN, YWHAB, YWHAE, YWHAG, YWHAH, YWHAQ, YWHAZ